Drug: Aldoxorubicin Hydrochloride (USAN)
KEGG drug D10384

[Properties]
Formula: C37H42N4O13. HCl
Exact mass: 786.2515
Mol weight: 787.21

[Efficacy]
Antineoplastic, Topoisomerase II inhibitor

[Targets]
TOP2

[Class]
Antineoplastic
DG01682  Anthracycline antineoplastic

[Classification]
Drug groups > Antineoplastic > DG01682  Anthracycline antineoplastic > DG01726  Aldoxorubicin
Target-based classification of drugs > Enzymes > Isomerases (EC5) > DNA topoisomerase > TOP2

[Comment]
Chemical structure group: DG01726

[Cross-references]
CAS: 1361563-03-2
PubChem: 172232477
